Organism: Mus musculus
Source: CORUM
Cell line: NIH 3T3 cells
Purification: coimmunoprecipitation
Reference: PMID 19592253

Subunits (2):
- Gli2 (GLI-Kruppel family member GLI2): Zinc finger protein GLI2
- Kif7 (kinesin family member 7): Kinesin-like protein KIF7

Complex: Gli2-Kif7 complex
Functions: smoothened signaling pathway
